Organism: Lacticaseibacillus paracasei (strain ATCC 334 / BCRC 17002 / CCUG 31169 / CIP 107868 / KCTC 3260 / NRRL B-441) (Lactobacillus paracasei)

Member: Probable tRNA sulfurtransferase, gene thiI (LSEI_1248), UniProt Q039U0, EC 2.8.1.4
  [ThiI sulfur-carrier protein]-S-sulfanyl-L-cysteine + a uridine in tRNA + 2 reduced [2Fe-2S]-[ferredoxin] + ATP + H(+) = [ThiI sulfur-carrier protein]-L-cysteine + a 4-thiouridine in tRNA + 2 oxidized [2Fe-2S]-[ferredoxin] + AMP + diphosphate [RHEA:24176]
  [ThiS sulfur-carrier protein]-C-terminal Gly-Gly-AMP + S-sulfanyl-L-cysteinyl-[cysteine desulfurase] + AH2 = [ThiS sulfur-carrier protein]-C-terminal-Gly-aminoethanethioate + L-cysteinyl-[cysteine desulfurase] + A + AMP + 2 H(+) [RHEA:43340]
  Location: Cytoplasm
  Function: Catalyzes the ATP-dependent transfer of a sulfur to tRNA to produce 4-thiouridine in position 8 of tRNAs, which functions as a near-UV photosensor. Also catalyzes the transfer of sulfur to the sulfur carrier protein ThiS, forming ThiS-thiocarboxylate. This is a step in the synthesis of thiazole, in the thiamine biosynthesis pathway. The sulfur is donated as persulfide by IscS.
  Evidence for the pathway: by sequence model

Sub-pathway: 4-methyl-5-(2-phosphoethyl)-thiazole from 5-(2-hydroxyethyl)-4-methylthiazole
Step 1 of 1: Hydroxyethylthiazole kinase, gene thiM (LSEI_0299), UniProt Q03CB3, EC 2.7.1.50
  5-(2-hydroxyethyl)-4-methylthiazole + ATP = 4-methyl-5-(2-phosphooxyethyl)-thiazole + ADP + H(+) [RHEA:24212]
  Cofactors: Mg(2+)
  Function: Catalyzes the phosphorylation of the hydroxyl group of 4-methyl-5-beta-hydroxyethylthiazole (THZ).
  Evidence for the pathway: by sequence model

Sub-pathway: thiamine phosphate from 4-amino-2-methyl-5-diphosphomethylpyrimidine and 4-methyl-5-(2-phosphoethyl)-thiazole
Step 1 of 1: Thiamine-phosphate synthase, gene thiE (LSEI_0300), UniProt Q03CB2, EC 2.5.1.3
  2-[(2R,5Z)-2-carboxy-4-methylthiazol-5(2H)-ylidene]ethyl phosphate + 4-amino-2-methyl-5-(diphosphooxymethyl)pyrimidine + 2 H(+) = thiamine phosphate + CO2 + diphosphate [RHEA:47844]
  2-(2-carboxy-4-methylthiazol-5-yl)ethyl phosphate + 4-amino-2-methyl-5-(diphosphooxymethyl)pyrimidine + 2 H(+) = thiamine phosphate + CO2 + diphosphate [RHEA:47848]
  4-methyl-5-(2-phosphooxyethyl)-thiazole + 4-amino-2-methyl-5-(diphosphooxymethyl)pyrimidine + H(+) = thiamine phosphate + diphosphate [RHEA:22328]
  Cofactors: Mg(2+)
  Function: Condenses 4-methyl-5-(beta-hydroxyethyl)thiazole monophosphate (THZ-P) and 2-methyl-4-amino-5-hydroxymethyl pyrimidine pyrophosphate (HMP-PP) to form thiamine monophosphate (TMP).
  Evidence for the pathway: by sequence model

Pathway: thiamine diphosphate biosynthesis (cofactor biosynthesis) in Lacticaseibacillus paracasei (strain ATCC 334 / BCRC 17002 / CCUG 31169 / CIP 107868 / KCTC 3260 / NRRL B-441) (Lactobacillus paracasei).
